Curated chemical-gene interactions, Comparative Toxicogenomics Database
Organism: Oncorhynchus mykiss

The compound results in increased expression of mRNA:
- FMO1 (PMID 11719702)

Compound: Sodium Chloride (MeSH D012965)
